Source: MetaCyc pathway diagram

Processes:
1. geranyl diphosphate => (4S)-limonene + diphosphate
   catalysed by: (4S)-limonene synthase; myrcene synthase; 3-carene synthase; 1,8-cineole synthase; terpinolene synthase; δ-selinene synthase; β-phellandrene synthase; pinene synthase; γ-humulene synthase; monoterpene synthase; camphene synthase
2. O2 + a reduced [NADPH-hemoprotein reductase] + (4S)-limonene => H2O + (-)-trans-carveol + an oxidized [NADPH-hemoprotein reductase]
   catalysed by: (-)-limonene 7-hydroxylase; (-)-(4S)-Limonene-6-hydroxylase; SM12.2
3. (-)-trans-carveol + NADP+ => (-)-carvone + NADPH + H+
   catalysed by: ISPD

The pathway described above is: (4R)-carvone biosynthesis

Identifier: PWY-5928
